Proline degradation

Source: MetaCrop pathway diagram (crop plants)
Compartment: mitochondrion

Processes:
1. FAD+ + L-proline + H2O => FADH2 + L-1-pyrroline-5-carboxylate
   catalysed by: EC 1.5.99.8 (now EC 1.5.5.2)
2. L-1-pyrroline-5-carboxylate + NADP+ => L-glutamate + NADPH + H+
   catalysed by: EC 1.5.1.12 (now EC 1.2.1.88)
